Candidate Homo sapiens genes, from OCR of the figure and alias matching: APOA1, ABCA1, ABCG1, LCAT, ABCG4, LDLR, CETP, ABCG5, APOA4, CD36, APOC2

Caption: Alteration of LXR/RXR activation pathway in AD CSF. Summarized representation of the LXR/RXR activation pathway. Proteins that increase in AD CSF are labelled in red and green indicates decreased proteins. Background images were created using templates from Servier Medical Art, which are licensed under a Creative Commons Attribution 3.0 Unported License (http://smart.servier.com/ accessed on 5 July 2021).
Paper: Biological Significance of the Protein Changes Occurring in the Cerebrospinal Fluid of Alzheimer’s Disease Patients: Getting Clues from Proteomic Studies. Cristina M. Pedrero-Prieto, et al. Diagnostics (Basel). 2021 Sep;11(9):1655. PMC8467255, F4
Pathway figure: Biological Significance of the Protein Changes Occurring in the Cerebrospinal Fluid of Alzheimer’s Disease Patients: Getting Clues from Proteomic Studies
